A human gene variant entry

Variations:
- mutations; OmimVar: 601487

Networks:
- Thermogenesis (nt06529)

Diseases:
- Genetic obesity (H02106)

The variant described above: PPARG mutation
KEGG variant 5468v1, Homo sapiens
Type: Loss of function
Gene: PPARG  peroxisome proliferator activated receptor gamma

References:
- Prakash J et al. Association of PPAR-gamma gene polymorphisms with obesity and obesity-associated phenotypes in North Indian population. Am J Hum Biol 24:454-9 (2012) PMID:22410809
